MNXR161515: Phospholipid: diacylglycerol acyltransferase (16:1(9Z)/16:0/16:0)

Reaction: 1,2-Diacyl-sn-glycerol(16:1(9Z)/16:0) + Phosphatidylethanolamine(14:0/16:0) = Triacylglycerol (16:1(9Z)/16:0/16:0) + 1-tetradecanoyl-sn-glycero-3-phosphoethanolamine
Not balanced or not checked.
Compounds:
- 1,2-Diacyl-sn-glycerol(16:1(9Z)/16:0) (MNXM1091520; biggM:12dgr1619Z160)
- Phosphatidylethanolamine(14:0/16:0) (MNXM1093835; biggM:pe140160)
- Triacylglycerol (16:1(9Z)/16:0/16:0) (MNXM1094190; biggM:tag1619Z160160)
- 1-tetradecanoyl-sn-glycero-3-phosphoethanolamine (MNXM1369092; chebi:84299), C19H40NO7P, charge 0, SMILES CCCCCCCCCCCCCC(=O)OC[C@@H](O)COP(=O)([O-])OCC[NH3+]

The same reaction in each source database:
- BiGG PLDAGAT_HDE_PALM_PALM_PE_9_c (Phospholipid: diacylglycerol acyltransferase (16:1(9Z)/16:0/16:0)): 1-Acyl-sn-glycero-3-phosphoethanolamine (n-C14:0) + Triacylglycerol (16:1(9Z)/16:0/16:0) = 1,2-Diacyl-sn-glycerol(16:1(9Z)/16:0) + Phosphatidylethanolamine(14:0/16:0)
